1,2-di-(9Z-octadecenoyl)-sn-glycero-3-phosphoethanolamine + 1,2-dihexadecanoyl-sn-glycero-3-phosphocholine = hexadecanoyl-sn-glycero-3-phosphocholine + N-hexadecanoyl-1,2-di-(9Z-octadecenoyl)-sn-glycero-3-phosphoethanolamine + H(+)
Rhea reaction RHEA:41360

Left side:
- 1,2-di-(9Z-octadecenoyl)-sn-glycero-3-phosphoethanolamine [1,2-dioleoyl-sn-glycero-3-phosphoethanolamine zwitterion]: CHEBI:74986; formula C41H78NO8P, charge 0; SMILES CCCCCCCC/C=C\CCCCCCCC(=O)OC[C@H](COP(=O)([O-])OCC[NH3+])OC(=O)CCCCCCC/C=C\CCCCCCCC
- 1,2-dihexadecanoyl-sn-glycero-3-phosphocholine: CHEBI:72999; formula C40H80NO8P, charge 0; SMILES CCCCCCCCCCCCCCCC(=O)OC[C@H](COP(=O)([O-])OCC[N+](C)(C)C)OC(=O)CCCCCCCCCCCCCCC
Right side:
- hexadecanoyl-sn-glycero-3-phosphocholine [lysophosphatidylcholine 16:0]: CHEBI:64563; formula C24H50NO7P, charge 0; SMILES [1*]OC[C@H](COP(=O)([O-])OCC[N+](C)(C)C)O[2*]
- N-hexadecanoyl-1,2-di-(9Z-octadecenoyl)-sn-glycero-3-phosphoethanolamine [N-palmitoyl-1,2-dioleoyl-sn-glycero-3-phosphoethanolamine(1−)]: CHEBI:78097; formula C57H107NO9P, charge -1; SMILES CCCCCCCC/C=C\CCCCCCCC(=O)OC[C@H](COP(=O)([O-])OCCNC(=O)CCCCCCCCCCCCCCC)OC(=O)CCCCCCC/C=C\CCCCCCCC
- H(+) [hydron]: CHEBI:15378; formula H, charge 1; SMILES [H+]
Reaction SMILES (left to right): CCCCCCCC/C=C\CCCCCCCC(=O)OC[C@H](COP(=O)([O-])OCC[NH3+])OC(=O)CCCCCCC/C=C\CCCCCCCC.CCCCCCCCCCCCCCCC(=O)OC[C@H](COP(=O)([O-])OCC[N+](C)(C)C)OC(=O)CCCCCCCCCCCCCCC>>[1*]OC[C@]([H])(COP(=O)([O-])OCC[N+](C)(C)C)O[2*].CCCCCCCC/C=C\CCCCCCCC(=O)OC[C@H](COP(=O)([O-])OCCNC(=O)CCCCCCCCCCCCCCC)OC(=O)CCCCCCC/C=C\CCCCCCCC.[H+]
Status: approved, chemically balanced.
General form of 2 reaction(s):
- 1,2-di-(9Z-octadecenoyl)-sn-glycero-3-phosphoethanolamine + 1,2-dihexadecanoyl-sn-glycero-3-phosphocholine = N-hexadecanoyl-1,2-di-(9Z-octadecenoyl)-sn-glycero-3-phosphoethanolamine + 2-hexadecanoyl-sn-glycero-3-phosphocholine + H(+) (RHEA:45172)
- 1,2-di-(9Z-octadecenoyl)-sn-glycero-3-phosphoethanolamine + 1,2-dihexadecanoyl-sn-glycero-3-phosphocholine = N-hexadecanoyl-1,2-di-(9Z-octadecenoyl)-sn-glycero-3-phosphoethanolamine + 1-hexadecanoyl-sn-glycero-3-phosphocholine + H(+) (RHEA:45176)

Enzymes curated in Swiss-Prot (8 proteins, 5 organisms):
- Homo sapiens (Human): PLAAT3, Phospholipase A and acyltransferase 3 (P53816; physiological direction left-to-right; by similarity); PLAAT1, Phospholipase A and acyltransferase 1 (Q9HDD0; physiological direction left-to-right; experimental; PMID:21880860, PMID:22825852)
- Rattus norvegicus (Rat): Plaat1, Phospholipase A and acyltransferase 1 (D2KX21; physiological direction left-to-right; by similarity); Plaat3, Phospholipase A and acyltransferase 3 (P53817; physiological direction left-to-right; experimental; PMID:17158102)
- Danio rerio (Zebrafish) (Brachydanio rerio): plaat1, Phospholipase A and acyltransferase 1 (A0A0R4IY06; physiological direction left-to-right; by similarity)
- Mus musculus (Mouse): Plaat3, Phospholipase A and acyltransferase 3 (Q8R3U1; physiological direction left-to-right; by similarity); Plaat1, Phospholipase A and acyltransferase 1 (Q9QZU4; physiological direction left-to-right; by similarity)
- Pongo abelii (Sumatran orangutan) (Pongo pygmaeus abelii): PLAAT3, Phospholipase A and acyltransferase 3 (Q5R611; physiological direction left-to-right; by similarity)

Literature: PMID:22825852, PMID:21880860, PMID:27623847, PMID:17158102
